Left side:
- a 7(1),7(1)-dihydroxybacteriochlorophyllide d [71,71-dihydroxybacteriochlorophyllide d(1−)]: CHEBI:139242; formula C31H27MgN4O6R2, charge -1; SMILES *CC1=C(C(O)O)C2=[N+]3C1=Cc1c(*)c4c5n1[Mg-2]31n3c(c(C)c(C(C)O)c3=C2)=CC2=[N+]1C(=C5CC4=O)[C@@H](CCC(=O)[O-])[C@@H]2C
Right side:
- a bacteriochlorophyllide f [bacteriochlorophyllide f(1−)]: CHEBI:139237; formula C31H25MgN4O5R2, charge -1; SMILES *CC1=C(C=O)C2=[N+]3C1=Cc1c(*)c4c5n1[Mg-2]31n3c(c(C)c(C(C)O)c3=C2)=CC2=[N+]1C(=C5CC4=O)[C@@H](CCC(=O)[O-])[C@@H]2C
- H2O [water]: CHEBI:15377; formula H2O, charge 0; SMILES O
Reaction SMILES (left to right): *CC1=C(C(O)O)C2=[N+]3/C1=C\C1=C(/*)C4=C5C(=C6[C@@H](CCC(=O)[O-])[C@H](C)C7=[N+]6[Mg-2]3(N51)N1/C(=C\7)C(C)=C(C(C)O)/C1=C/2)CC4=O>>*CC1=C(C=O)C2=[N+]3/C1=C\C1=C(/*)C4=C5C(=C6[C@@H](CCC(=O)[O-])[C@H](C)C7=[N+]6[Mg-2]3(N51)N1/C(=C\7)C(C)=C(C(C)O)/C1=C/2)CC4=O.[H]O[H]
Status: approved, chemically balanced.

Literature: PMID:27994052

These participants make up RHEA:55824: a 7(1),7(1)-dihydroxybacteriochlorophyllide d = a bacteriochlorophyllide f + H2O
Cross-references: MetaCyc RXN-18425
Comment: RHEA:55820 part of RHEA:55812
